Pathway figure: Current Progress on Epidemiology, Diagnosis, and Treatment of Sporotrichosis and Their Future Trends
Paper: Current Progress on Epidemiology, Diagnosis, and Treatment of Sporotrichosis and Their Future Trends. Anderson Messias Rodrigues, et al. J Fungi (Basel). 2022 Aug;8(8):776. PMC9331723, F7

Caption: The main antifungal agents used in treating sporotrichosis and their cellular targets are depicted. Azoles (e.g., itraconazole) and allylamines (e.g., terbinafine) are fungistatic drugs that slow fungal growth; the azoles by inhibiting cytochrome P-450-dependent synthesis of ergosterol (purple chart: sterol biosynthesis pathway) and the allylamines by competitive inhibition of squalene epoxidase, blocking the conversion of squalene to lanosterol. Amphotericin B is a fungicidal drug whose main target is the ergosterol molecule, producing pores in the plasma membrane (1), leading to the leakage of cytoplasmic material, sequestering (2), absorbing or extracting ergosterol from the membrane (4). Oxidative damage is reported as an alternative mode of action of AmB (3). The main adaptation that can lead to resistance in Sporothrix species is the increased expression of efflux pumps, especially to azoles, although other mechanisms may be involved. The illustration was partially based on Servier Medical Art elements and licensed under a Creative Commons Attribution 3.0 Unported License. ER: endoplasmic reticulum; ROS: reactive oxygen species.
